Lipopolysaccharide biosynthesis in Bradyrhizobium diazoefficiens (strain JCM 10833 / BCRC 13528 / IAM 13628 / NBRC 14792 / USDA 110)

Class: Bacterial outer membrane biogenesis

Member: 2-dehydro-3-deoxyphosphooctonate aldolase, gene kdsA (bll4800), UniProt Q89KV0, EC 2.5.1.55
  D-arabinose 5-phosphate + phosphoenolpyruvate + H2O = 3-deoxy-alpha-D-manno-2-octulosonate-8-phosphate + phosphate [RHEA:14053]
  Location: Cytoplasm
  Evidence for the pathway: by sequence model
Member: 3-deoxy-manno-octulosonate cytidylyltransferase, gene kdsB (bll1422), UniProt Q89UJ4, EC 2.7.7.38
  3-deoxy-alpha-D-manno-oct-2-ulosonate + CTP = CMP-3-deoxy-beta-D-manno-octulosonate + diphosphate [RHEA:23448]
  Location: Cytoplasm
  Function: Activates KDO (a required 8-carbon sugar) for incorporation into bacterial lipopolysaccharide in Gram-negative bacteria.
  Evidence for the pathway: by sequence model
